A KEGG ortholog group

[Reactions catalysed]
- S-Adenosyl-L-methionine + 6-Hydroxytryprostatin B <=> S-Adenosyl-L-homocysteine + Tryprostatin A (R10588)

[Pathways]
- Staurosporine biosynthesis (map00404)
- Metabolic pathways (map01100)
- Biosynthesis of secondary metabolites (map01110)

[Modules]
- Fumitremorgin alkaloid biosynthesis, tryptophan + proline => fumitremorgin C/A (M00786)

[Functional classification]
- Enzymes > 2. Transferases > 2.1  Transferring one-carbon groups > 2.1.1  Methyltransferases > 2.1.1.293  this ortholog

This ortholog is 6-hydroxytryprostatin B O-methyltransferase.
KEGG ortholog K18280
Symbol: FTMD
EC: 2.1.1.293

[References]
- Kato N et al. A point mutation in ftmD blocks the fumitremorgin biosynthetic pathway in Aspergillus fumigatus strain Af293. Biosci Biotechnol Biochem 77:1061-7 (2013) doi:10.1271/bbb.130026
